SLC22A1 substrate
KEGG drug group DG02858

[Class]
  Transporter substrate

[Members]
  Procainamide
  D08421  Procainamide (INN)
  D00477  Procainamide hydrochloride (JP19/USP)  <JP/US>
  Aciclovir
  D00222  Acyclovir (USP); Aciclovir (JP19/INN)  <JP/US>
  D02764  Acyclovir sodium (USAN)  <US>
  D01790  Oxaliplatin (JP19/USP/INN)  <JP/US>
